# cis,cis-Muconate
KEGG compound C02480
Also called: cis,cis-Hexadienedioate; cis,cis-2,4-Hexadienedioic acid; (2Z,4Z)-Hexa-2,4-dienedioic acid

Properties:
- Formula: C6H6O4
- Exact mass: 142.0266
- Mol weight: 142.11

Reactions:
- Catechol + Oxygen <=> cis,cis-Muconate (R00817, EC 1.13.11.1)
- 2,5-Dihydro-5-oxofuran-2-acetate <=> cis,cis-Muconate (R03959, EC 5.5.1.1)
- cis,cis-Muconate <=> (S)-5-Oxo-2,5-dihydrofuran-2-acetate (R06989, EC 5.5.1.1)

Pathways:
- Benzoate degradation (map00362)
- Metabolic pathways (map01100)
- Microbial metabolism in diverse environments (map01120)
- Degradation of aromatic compounds (map01220)

Modules:
- Catechol ortho-cleavage, catechol => 3-oxoadipate (M00568)

Classification:
- Lipids > FA  Fatty acyls > FA01 Fatty Acids and Conjugates > FA0117 Dicarboxylic acids

Cross-references:
- CAS: 505-70-4
- PubChem: 5495
- LIPIDMAPS: LMFA01170077
- KNApSAcK: C00007490
- PDB-CCD: CCU[PDBj]
- NIKKAJI: J73.682A
